LTC4 (made or released through ALOX5AP+ALOX5+LTC4S)
Organism: Homo sapiens

Receptors in cell-cell communication lists:
- CYSLTR1 (Cysteinyl leukotriene receptor 1): listed by CellChatDB v2; CysLTs signalling; non-protein signaling; PMID 33753496
- CYSLTR2 (Cysteinyl leukotriene receptor 2): listed by CellChatDB v2; CysLTs signalling; non-protein signaling; PMID 33753496